MyD88:TIRAP-dependent cascade initiated on plasma membrane

Organism: Gallus gallus
Source: Reactome R-GGA-451514; GO: MyD88-dependent toll-like receptor signaling pathway (GO:0002755)

Myeloid differentiation factor 88 (MyD88) is Toll/interleukin (IL)-1 (TIR)-domain containing adapter protein which plays a crucial role in TLR signaling. All TLRs except TLR3 can initiate downstream signaling through MyD88. In the MyD88-dependent pathway, once the adaptor is bound to TLR it leads to recruitment of proteins of the IL1 receptor associated kinase family - IRAK, followed by activation of tumor necrosis factor receptor-associated factor 6 (TRAF6). TRAF6 is an ubiquitin E3 ligase which in turn induces autophosphorylation of TGF-beta activating kinase 1 (TAK1). Activated TAK1 can ultimately mediate the induction of transcription factor NF-kB or mitogen-activated protein kinases (MAPK), such as JNK, p38 and ERK. This results in the translocation of the activated NF-kB and MAPKs to the nucleus and the initiation of appropriate gene transcription leading to the production of many proinflammatory cytokines and antimicrobial peptides.
The chicken MyD88 gene was cloned and its expression was detected in cecum, heart, spleen, liver, kidney, female reproductive tract, thymus and bursa. Over-expression of chicken MyD88 (299aa) significantly stimulated the activation of NF-kB in vitro.
References, PMID: 18582498, 20053507, 17981327, 17676477, 11044373, 12814703

Part of: TLR2 subfamily cascade; TLR4 cascade
Child pathways:
- NFkB and MAPK activation mediated by TRAF6

Steps in order:

(1) Activated TLR homo- or heterodimer recruits adaptors TIRAP(or MAL) and MyD88
Equation: activated TLR2 or 4 bound to ligand [plasma membrane] + 2 TIRAP [cytosol] + 2 MyD88 [cytosol] → activated TLR hetero- or homodimer : TIRAP : MyD88 complex [plasma membrane]
Cloning and analysis of full length chicken MyD88 revealed an open reading frame which encodes a predicted protein sequence of 368 amino acids (aa). Two more chicken MyD88 isoforms with 299 and 376 residues are described in the literature [Qiu Y et al 2008, Lynn et al 2003]. The amino acid sequences of the chMyD88 368 and 376 residue isoforms are 99% identical, 97% identical to the 299 aa chMyD88 predicted peptide and 68% identical to human MyD88 (296 aa).
Chicken MyD88 is recruited to the activated hetero or homodimer of chTLR that is located either on plasma membrane (TLR4, TLR2/1, TLR5 and TLR15) or endosome membrane (TLR7 and TLR21).
Where:
  activated TLR2 or 4 bound to ligand = any of TLR4:LY96:LPS, chicken TLR2-1 : TLR1-1 bound to its ligand, chicken TLR2-1 :TLR1-2 bound to its ligand
  TLR4:LY96:LPS = complex of 2 TLR4:LY96, 2 LPS
  TLR4:LY96 = complex of LY96(17-155), TLR4(1-843)
  LPS = lipopolysaccharide
  chicken TLR2-1 : TLR1-1 bound to its ligand = complex of TLR2-1 : TLR1-1 heterodimer, Triacyl lipopeptide
  TLR2-1 : TLR1-1 heterodimer = complex of TLR2-1, TLR1-1
  chicken TLR2-1 :TLR1-2 bound to its ligand = complex of Ligand recognized by chicken TLR2-1 : TLR1-2 heterodimer, TLR2-1 : TLR1-2 heteroodimer
  Ligand recognized by chicken TLR2-1 : TLR1-2 heterodimer = any of PGN, Diacyl lipopeptide, Triacyl lipopeptide
  PGN = peptidoglycan
  TLR2-1 : TLR1-2 heteroodimer = complex of TLR1-2 (TLR1Lb), TLR2-1
  activated TLR hetero- or homodimer : TIRAP : MyD88 complex = complex of activated TLR2 or 4 bound to ligand, 2 TIRAP, 2 MyD88
References, PMID: 18582498, 19679662, 12855817, 17676477, 19002681, 12447442
Follows, from another pathway: TLR2-1 :TLR1-1 binds to triacyl lipopeptide (in TLR2 subfamily cascade); TLR2-1 : TLR1-2 heterodimer binds to its ligand (in TLR2 subfamily cascade); LPS binding to Toll like receptor 4 results in dimerization of the TLR4 associated with LY96 (in TLR4 cascade); Bacterial Flagellin binds TLR5 homodimer (in TLR5 cascade); TLR7 binds to recognized ligands (in TLR7 cascade)
Followed by: step 2

(2) IRAK4 recruitment to the activated TLR complexed with ligand, TIRAP and MyD88
Equation: 2 IRAK4 (RCJMB04_17b10) [cytosol] + activated TLR hetero- or homodimer : TIRAP : MyD88 complex [plasma membrane] → activated TLR homo- or heterodimer : TIRAP :MyD88 :IRAK4 [plasma membrane]
Mammalian IL-1 receptor-associated kinases IRAK-1, IRAK-2 and IRAK-4 form a multigene family. Those proteins are Ser/Thr protein kinases that are required for TLR mediated pathways leading to NFkB activation. Another IRAK family member IRAK-M has been identified as an inhibitor of TLR signaling.
Mammalian IRAK-4 is the homolog of Drosophila melanogaster Pelle. Like Pelle and unlike the other mammalian IRAKs, IRAK-4 is considered to be a central TIR signalling mediator in innate immunity. Mutagenesis analysis showed that any interference with IRAK-4's kinase activity virtually abolished downstream events. This is not the case with other members of the IRAK family.
Formation of MyD88:IRAKs multimer relies on homotypic interactions of death domains (DD). It triggers a cascade of phosphorylation reactions that leads to activation of NF-kB/AP-1 and transcription of multiple genes involved in the immune response.
The predicted chicken full-length IRAK-4 protein contains 414aa and is 58% identical to human IRAK-4. Chicken IRAK-4 contains a conserved N-terminal death domain and C-terminal protein kinase domain.
Where:
  activated TLR homo- or heterodimer : TIRAP :MyD88 :IRAK4 = complex of 2 IRAK4 (RCJMB04_17b10), activated TLR hetero- or homodimer : TIRAP : MyD88 complex
References, PMID: 19539094, 19167362, 12814703, 11960013, 11923871
Followed by: step 3

(3) Autophosphorylation of chicken IRAK4
Equation: activated TLR homo- or heterodimer : TIRAP :MyD88 :IRAK4 [plasma membrane] + 2 ATP [cytosol] → 2 ADP [cytosol] + activated TLR : TIRAP : MyD88 ; p-IRAK4 [plasma membrane]
Catalysed by: activated TLR homo- or heterodimer : TIRAP :MyD88 :IRAK4 [plasma membrane], protein serine/threonine kinase activity (active unit: IRAK4 (RCJMB04_17b10)) (EC 2.7.11.-)
Chicken IRAK4 shows 66% amino acid identity to human IRAK4. It is assumed here that chicken IRAK4 is activated by autophosphorylation like its human homologue.
Where:
  activated TLR : TIRAP : MyD88 ; p-IRAK4 = complex of activated TLR hetero- or homodimer : TIRAP : MyD88 complex, 2 activated IRAK4 (RCJMB04_17b10)
  activated IRAK4 (RCJMB04_17b10): with O-phospho-L-serine, O-phospho-L-threonine
References, PMID: 14625308, 18438411
Followed by: step 4

(4) IRAK2 binds to the IRAK4 accociated with the complex of the activated TLR : TIRAP : MyD88
Equation: activated TLR : TIRAP : MyD88 ; p-IRAK4 [plasma membrane] + 2 IRAK2 (RCJMB04_29d24) [cytosol] → IRAK2 : p-IRAK4 :MyD88 : TIRAP : activated TLR [plasma membrane]
In mammals activated IRAK4 phosphorylates both IRAK1 and IRAK2. Activated IRAK1 and IRAK2 in turn induce NFkB and AP-1 intracellular signaling cascades mediated by TRAF6.
Bioinformatic analysis reveals no evidence of IRAK1 in the chicken genome. It is possible that the chicken TLR pathway utilizes only IRAK-2, which shares 47% amino acid sequence identity with human IRAK2.
Where:
  IRAK2 : p-IRAK4 :MyD88 : TIRAP : activated TLR = complex of 2 IRAK2 (RCJMB04_29d24), activated TLR : TIRAP : MyD88 ; p-IRAK4
References, PMID: 19224918, 18438411, 19539094
Followed by: step 5

(5) phosphorylation of IRAK2 by activated IRAK4
Equation: 2 ATP [cytosol] + IRAK2 : p-IRAK4 :MyD88 : TIRAP : activated TLR [plasma membrane] → 2 ADP [cytosol] + p-IRAK2 : p-IRAK4 : activated TLR : TIRAP : MyD88 [plasma membrane]
Catalysed by: IRAK2 : p-IRAK4 :MyD88 : TIRAP : activated TLR [plasma membrane], protein serine/threonine kinase activity (active unit: IRAK4 (RCJMB04_17b10)) (EC 2.7.11.-)
In mammals activated IRAK4 phosphorylates both IRAK1 and IRAK2. Activated IRAK1 and IRAK2 in turn induce NFkB and AP-1 intracellular signaling cascades mediated by TRAF6.
Bioinformatic analysis reveals no evidence of IRAK1 in the chicken genome. It is possible that the chicken TLR pathway utilizes only IRAK-2, which shares 47% amino acid sequence identity with human IRAK2.
Where:
  p-IRAK2 : p-IRAK4 : activated TLR : TIRAP : MyD88 = complex of 2 phosphorylated IRAK2 (RCJMB04_29d24), activated TLR : TIRAP : MyD88 ; p-IRAK4
  phosphorylated IRAK2 (RCJMB04_29d24): with 2 x phosphorylated residue
References, PMID: 19224918, 18438411, 19539094

Genes (sub-pathways included) (47): CHUK, DUSP14, DUSP16, DUSP3, DUSP4, DUSP5, DUSP8, ENSGALP00000020155, JUN, LY96, MAP2K2, MAP2K4, MAP3K7, MAP3K7IP3, MAPK10, MAPK12, MAPK13, MAPK14, MAPK3, MAPK8, MAPK9, MAPKAPK2, MAPKAPK3, MKP1, MKP3, MYD88, NFKB1, NFKBIA, RCJMB04_15c17, RCJMB04_17b10, RCJMB04_18i8, RCJMB04_25f21, RCJMB04_29d24, RCJMB04_29g15, RCJMB04_8f10, RELA, RPS27A, TIRAP, TLR1, TLR15, TLR1Lb, TLR2-1, TLR4, TLR5, TRAF6, UBA52, UBB
Salmonella enterica subsp. enterica serovar Typhimurium str. LT2 genes: fliC, fljB